2-aminophenol:oxygen 1,6-oxidoreductase (decyclizing)
KEGG reaction R05405

## Equation
2-Aminophenol + Oxygen <=> 2-Aminomuconate semialdehyde

## Compounds
- Oxygen (C00007, O2)
- 2-Aminophenol (C01987, C6H7NO)
- 2-Aminomuconate semialdehyde (C03824, C6H7NO3)

## Substrate-product pairs
- 2-Aminophenol / 2-Aminomuconate semialdehyde (RC00387)

## Pathways
- Aminobenzoate degradation (map00627)
- Microbial metabolism in diverse environments (map01120)

## Enzymes
- 2-aminophenol 1,6-dioxygenase (EC 1.13.11.74)

## Orthologs
- 2-aminophenol/2-amino-5-chlorophenol 1,6-dioxygenase subunit alpha (amnA, K15058)
- 2-aminophenol/2-amino-5-chlorophenol 1,6-dioxygenase subunit beta (amnB, K15059)

## Cross-references
- RHEA: 26308
